Pathway figure: XIAP Signaling Pathways in Human Cancer
Paper: XIAP’s Profile in Human Cancer. Huailu Tu, et al. Biomolecules. 2020 Nov;10(11):1493. PMC7692959, F3
Possible Homo sapiens genes, matched automatically to the figure's text: EGFR, XIAP, E2F1, TAB1, TAB2, MIR4295, MMP2, FUS, SP1
Possible Mus musculus genes, matched automatically to the figure's text: Egfr, Xiap, E2f1, Tab1, Tab2, Mmp2, Fus, Sp1

Caption: XIAP Signaling Pathways in Human Cancer. XIAP senses external signals through TGFβ and bone morphogenetic proteins (BMP) receptors. MNK activation and RPS3 (ribosomal protein S3) increase XIAP expression level. XIAP binds with TAB1, forming a XIAP-TAB1-TAB2-TAK1 complex, which further activates NF-κB and NF-κB-related downstream pathways. XIAP activates Smad signals which subsequently increases NF-κB and JNK activation, JNK activation alone can also switch on NF-κB pathway. Activated NF-κB and the FUS protein translocate into the nucleus, binding and initiating transcription of XIAP. Intranuclear XIAP binds to transcription factor Sp1 and E2F1, subsequently increasing transcription of miR-203 which further leads to MMP2 activation and invasion by inhibiting Src. Inhibition of miR-200a, stabilizing c-Myc and interacting with E2F1, XIAP facilitates anchorage-independent (AI) growth. XIAP promotes cell proliferation, viability and colony formation by blocking p62. Additionally, XIAP contributes to urothelial cell transformation through impairing p63α mRNA stability via miR-4295.
